Glc-AATGal-PP-undecaprenol (cpd32515) in ModelSEED biochemistry

formula C69H115N2O15P2, charge -1, mass 1274.619; SMILES CC(=O)N[C@H]1[C@H](OP(=O)([O-])OP(=O)([O-])OC/C=C(/C)CC/C=C(/C)CC/C=C(/C)CC/C=C(/C)CC/C=C(/C)CC/C=C(/C)CC/C=C(/C)CC/C=C(/C)CC/C=C(\C)CC/C=C(\C)CCC=C(C)C)O[C@H](C)[C@H]([NH3+])[C@@H]1O[C@@H]1O[C@H](CO)[C@@H](O)[C@H](O)[C@H]1O; InChIKey FOLRHKGIPNQAMU-YCRPVLELSA-M

Synonyms: beta-D-glucosyl-(1->3)-2-acetamido-4-amino-2,4,6-trideoxy-beta-D-galactosyl-diphospho-ditrans,octacis-undecaprenol

MetaCyc CPD-19322

Formed in:
- UDP-glucose + 2-acetamido-4-amino-2,4,6-trideoxy-alpha-D-galactosyl-diphospho-ditrans,octacis-undecaprenol <=> UDP + H+ + Glc-AATGal-PP-undecaprenol (rxn45720)
Consumed in:
- CDP-ribitol + Glc-AATGal-PP-undecaprenol <=> CMP + H+ + (Rib-ol)-P-Glc-AATGal-PP-undecaprenol (rxn43813)